Pathway figure: Major antiviral functions of TRIM proteins
Paper: The antiviral activities of TRIM proteins. Lennart Koepke, et al. Curr Opin Microbiol. ;59:50-57. PMC7440025, F2
Text mining of the figure suggests these Homo sapiens genes: TRIM23, TRIM25, TRIM26, TRIM6, TRIM28, TRIM2, TRIM14, TRIM41
Text mining of the figure suggests these Mus musculus genes: ag, Trim23, Trim25, Trim26, Trim6, Trim28, Trim2, Trim14, Trim41

Caption: TRIM proteins employ at least three major antiviral mechanisms: (i) modulation of autophagy, a cell-intrinsic autodigestive pathway that limits the replication of certain viruses; (ii) regulation of cytokine induction and cytokine-mediated antiviral innate immune responses; and (iii) direct targeting of viral components, which triggers their degradation or inhibits their functions in key steps of the viral lifecycle. Of note, while some TRIM proteins utilize one of the three antiviral mechanisms, several TRIMs exert immunomodulatory functions and also directly antagonize viral pathogens. Exemplary TRIM proteins involved in specific steps of the antiviral response are indicated. RBCC, RING-BBox-coiled-coil motif.
